EC 2.1.1.179: 16S rRNA (guanine1405-N7)-methyltransferase (BRENDA) (part 1 of 2)
Reaction: S-adenosyl-L-methionine + guanine1405 in 16S rRNA = S-adenosyl-L-homocysteine + N7-methylguanine1405 in 16S rRNA
Class: Transferases > Transferring one-carbon groups > Methyltransferases
Synonyms: 16S rRNA (m7G1405) methyltransferase, 16S rRNA methyltransferase, 16S rRNA N7 G1405 methyltransferase, 16S-RMTase, ArmA, FmrO, G1405 methyltransferase ArmA, GrmA, GrmB, Kmr, Krm, M7G1405 MTase, methyltransferase RmtC, methyltransferase Sgm, N7-G1405 16S-RMTase, NbrB, RmtA, RmtB, RmtC, RmtD, RmtD2, RmtF, RmtG, sgm, Sgm methyltransferase, Sgm MTase, sisomicin-gentamicin methylase, sisomicin-gentamicin methyltransferase, sisomicin-gentamicin resistance methylase, Smr1

Protein:
- Micromonospora echinospora, plasmid pIP1206, plasmid pAT780, Escherichia coli, Pseudomonas aeruginosa, Pseudomonas aeruginosa BB1285, Escherichia coli MM294 [Beauclerk 1987, Périchon 2007, Liou 2006, Schmitt 2009, Correa 2015, Gutierrez 2013, Lioy 2014]
- i.e. strain BB1074, gene rmtC; Escherichia coli, Escherichia coli BW25113 [Gutierrez 2012]
- armA (B8YJJ8), rmtB (Q763K9), rmtD1 (M4TDG9), rmtC (G4WZ44); Escherichia coli [Obranic 2024]
- CP970_06705 (Q75PS4) (Kmr; gene kmr); Streptomyces kanamyceticus [Wachino 2012]
- fmrO (Q08325) (FmrO; gene fmrO); Micromonospora olivasterospora [Wachino 2012]
- GA0070618_2319 (Q70KC8); Micromonospora echinospora [Savic 2009]
- GA0070618_2319 (Q70KC8) (GrmA; gene grmA); Micromonospora echinospora [Wachino 2012]
- grm (P24619) (GrmB; gene grmB); Micromonospora rosea [Wachino 2012]
- Krm (Q2J7L5) (strain Ccl3); Frankia sp., Frankia sp. CcI3 [Savic 2009]
- rmtB (Q76G15) (RmtB; gene rmtB); Serratia marcescens [Wachino 2012]
- rmtC (Q33DX5); Proteus mirabilis, Proteus mirabilis ARS68 [Wachino 2006, Nosrati 2019, Obranic 2024]
- rmtC (Q33DX5) (RmtC; gene rmtC); Proteus mirabilis, Proteus mirabilis ARS68 [Wachino 2012]
- rmtC (Q33DX5) (plasmid-mediated methyltransferase); Proteus mirabilis, Proteus mirabilis ARS68 [Wachino 2010]
- rmtD (A0MK31), rmtA (Q8GRA1) (rmtD (A0MK31): RmtD; gene rmtD; rmtA (Q8GRA1): RmtA; gene rmtA); Pseudomonas aeruginosa [Wachino 2012]
- rmtD2 (E9N3S1) (RmtD2; gene rmtD2); Citrobacter freundii [Wachino 2012]
- rmtF (I1YZZ5) (gene rmtF encoded on a non-self-transferable plasmid pIP849); Klebsiella pneumoniae BM4686 [Galimand 2012]
- rmtF (I1YZZ5) (rmtF (I1YZZ5): gene rmtF encoded on a non-self-transferable plasmid pIP849); Klebsiella pneumoniae [Galimand 2012]
- SAMN05444320_106442 (O52472) (NbrB; gene nbrB); Streptoalloteichus hindustanus [Wachino 2012]
- sgm (Q7M0R2); Micromonospora zionensis [Maravic Vlahovicek 2008, Kojic 1992, Kojic 1996, Savic 2008, Savic 2009, Husain 2010, Tomic 2008, Cubrilo 2009, Correa 2015, Obranic 2024]
- sgm (Q7M0R2) (Sgm; gene sgm); Micromonospora zionensis [Wachino 2012]
- srm1 (Q5Y813) (Smr1; gene smr1); Micromonospora inyonensis [Wachino 2012]

Reaction and mechanism:
- S-adenosyl-L-methionine + guanine1405 in 16S rRNA = S-adenosyl-L-homocysteine + N7-methylguanine1405 in 16S rRNA (analysis of sequencefunction relationships of Sgm MTase by limited proteolysis and site-directed and random mutagenesis); Micromonospora zionensis [Maravic Vlahovicek 2008]
- S-adenosyl-L-methionine + guanine1405 in 16S rRNA = S-adenosyl-L-homocysteine + N7-methylguanine1405 in 16S rRNA (the mechanism of methylation of G1405 by Sgm is proposed and compared with other m7G methyltransferases); Micromonospora zionensis [Husain 2010]

Natural substrates and products:
- RmtC in the presence of aminoglycosides impedes methylation at the N5 position of nucleotide C1407 when the N7 position of G1405 is methylated, MALDI mass spectrometry product analysis, mechanism, overview; Escherichia coli, Escherichia coli BW25113 [Gutierrez 2012]
- S-adenosyl-L-methionine + cytosine1405 in 16S rRNA -> S-adenosyl-L-homocysteine + 5-methylcytosine1405 in 16S rRNA; Escherichia coli, Escherichia coli BW25113, Klebsiella pneumoniae, Klebsiella pneumoniae BM4686, Micromonospora zionensis, Micromonospora echinospora, Proteus mirabilis, Micromonospora inyonensis, Streptoalloteichus hindustanus, Streptomyces kanamyceticus, Serratia marcescens, Pseudomonas aeruginosa, Citrobacter freundii, Micromonospora olivasterospora, Micromonospora rosea, Proteus mirabilis ARS68 [Gutierrez 2012, Galimand 2012, Wachino 2012]
- S-adenosyl-L-methionine + guanine1405 in 16S rRNA -> S-adenosyl-L-homocysteine + 7-methylguanine1405 in 16S rRNA; Micromonospora zionensis, plasmid pIP1206 [Cubrilo 2009, Périchon 2007]
- S-adenosyl-L-methionine + guanine1405 in 16S rRNA -> S-adenosyl-L-homocysteine + 7-methylguanine1405 in 16S rRNA (RmtC can confer high-level resistance to gentamicin and kanamycin in Bacillus subtilis and Staphylococcus aureus); Proteus mirabilis, Proteus mirabilis ARS68 [Wachino 2010]
- S-adenosyl-L-methionine + guanine1405 in 16S rRNA -> S-adenosyl-L-homocysteine + 7-methylguanine1405 in 16S rRNA (methylation at guanine1405 mediates cellular resistance by blocking aminoglycoside binding by ribosomes); plasmid pAT780 [Liou 2006]
- S-adenosyl-L-methionine + guanine1405 in 16S rRNA -> S-adenosyl-L-homocysteine + 7-methylguanine1405 in 16S rRNA (post-transcriptional methylation of N7-G1405 in 16S rRNA of 30S ribosomal subunits); Escherichia coli [Schmitt 2009]
- S-adenosyl-L-methionine + guanine1405 in 16S rRNA -> S-adenosyl-L-homocysteine + 7-methylguanine1405 in 16S rRNA (the enzyme confers resistance to aminoglycosides like gentamicin and sisomicin by specifically methylating G1405 in bacterial 16S rRNA); Micromonospora zionensis [Husain 2010]
- S-adenosyl-L-methionine + guanine1405 in 16S rRNA -> S-adenosyl-L-homocysteine + 7-methylguanine1405 in 16S rRNA (the enzyme encodes an enzyme that modifies 16S rRNA and thereby confers resistance to 4,6-disubstituted deoxystreptamine aminoglycosides); Micromonospora zionensis [Kojic 1996]
- S-adenosyl-L-methionine + guanine1405 in 16S rRNA -> S-adenosyl-L-homocysteine + 7-methylguanine1405 in 16S rRNA (the enzyme gives resistance to kanamycin plus gentamicin by converting residue C-1405 to 7-methylguanosine); Micromonospora echinospora [Beauclerk 1987]
- S-adenosyl-L-methionine + guanine1405 in 16S rRNA -> S-adenosyl-L-homocysteine + 7-methylguanine1405 in 16S rRNA (the enzyme produced by the antibiotic-producing bacterium Micromonospora zionensis methylates G1405 in 16S rRNA to m7G, thereby rendering the ribosome resistant to 4,6-disubstituted deoxystreptamine aminoglycosides, which include gentamicins and kanamycins); Micromonospora echinospora, Frankia sp., Frankia sp. CcI3 [Savic 2009]
- S-adenosyl-L-methionine + guanine1405 in 16S rRNA -> S-adenosyl-L-homocysteine + 7-methylguanine1405 in 16S rRNA (the enzyme produced by the antibiotic-producing bacterium Micromonospora zionensis methylates guanine1405 in 16S rRNA to 7-methylguanine, thereby rendering the ribosome resistant to 4,6-disubstituted deoxystreptamine aminoglycosides, which include gentamicins and kanamycins); Micromonospora zionensis [Savic 2009]
- S-adenosyl-L-methionine + guanine1405 in 16S rRNA -> S-adenosyl-L-homocysteine + N7-methylguanine1405 in 16S rRNA; Escherichia coli, Micromonospora zionensis, Pseudomonas aeruginosa, Pseudomonas aeruginosa BB1285, Escherichia coli BW25113, Escherichia coli MM294, Proteus mirabilis [Correa 2015, Gutierrez 2013, Lioy 2014, Obranic 2024]

Substrates and products:
- substrates are wild-type and mutant rRNA and ribosomes from Escherichia coli strains, substrate specificity, overview. Arm methyltransferases isolated from clinical bacterial strains are able to methylate their target nucleotide, G1405, on most mutant ribosomes, but methyltransferases RmtB, ArmA, and RmtC are unable to methylate G1405 on ribosomes with the U1406A mutation (RmtB, ArmA) or the A1408G mutation (RmtC). RmtB also cannot methylate G1405 in ribosomes containing the G1491U mutation. Structure-function analysis, overview; Escherichia coli [Obranic 2024]
- substrates are wild-type and mutant rRNA and ribosomes from Escherichia coli strains, substrate specificity, overview. Arm methyltransferases isolated from clinical bacterial strains are able to methylate their target nucleotide, G1405, on most mutant ribosomes, but methyltransferases RmtB, ArmA, and RmtC are unable to methylate G1405 on ribosomes with the U1406A mutation (RmtB, ArmA) or the A1408G mutation (RmtC). Structure-function analysis, functional differences between Sgm and RmtC methyltransferases, overview; Proteus mirabilis [Obranic 2024]
- substrates are wild-type and mutant rRNA and ribosomes from Escherichia coli strains, substrate specificity, overview. Arm methyltransferases isolated from clinical bacterial strains are able to methylate their target nucleotide, G1405, on most mutant ribosomes, but methyltransferases RmtB, ArmA, and RmtC are unable to methylate G1405 on ribosomes with the U1406A mutation (RmtB, ArmA) or the A1408G mutation (RmtC). Structure-function analysis, overview; Escherichia coli [Obranic 2024]
- substrates are wild-type and mutant rRNA and ribosomes from Escherichia coli strains, substrate specificity, overview. Arm methyltransferases isolated from clinical bacterial strains are able to methylate their target nucleotide, G1405, on most mutant ribosomes. Structure-function analysis, functional differences between Sgm and RmtC methyltransferases , overview; Escherichia coli [Obranic 2024]
- substrates are wild-type and mutant rRNA and ribosomes from Escherichia coli strains, substrate specificity, overview. Arm methyltransferases isolated from clinical bacterial strains re able to methylate their target nucleotide, G1405, on most mutant ribosomes, but methyltransferases RmtB, ArmA, and RmtC are unable to methylate G1405 on ribosomes with the U1406A mutation (RmtB, ArmA) or the A1408G mutation (RmtC). Structure-function analysis, functional differences between Sgm and RmtC methyltransferases, overview; Escherichia coli [Obranic 2024]
- substrates are wild-type and mutant rRNA and ribosomes from Escherichia coli strains, substrate specificity, overview. Sgm methyltransferase is unable to methylate G1405 in ribosomes containing A1408G, G1491U, or U1495A mutations. Structure-function analysis, overview; Micromonospora zionensis [Obranic 2024]
- S-adenosyl-L-methionine + guanine1405 in 16S rRNA -> S-adenosyl-L-homocysteine + 7-methylguanine1405 in 16S rRNA; Micromonospora zionensis, Micromonospora echinospora, Escherichia coli [Maravic Vlahovicek 2008, Kojic 1996, Beauclerk 1987, Husain 2010, Tomic 2008, Schmitt 2009]
- S-adenosyl-L-methionine + guanine1405 in 16S rRNA -> S-adenosyl-L-homocysteine + 7-methylguanine1405 in 16S rRNA (RmtC has an MTase activity specific for the bacterial 30S ribosomal subunit consisting of 16S rRNA and several ribosomal proteins, but not for the naked 16S rRNA); Proteus mirabilis, Proteus mirabilis ARS68 [Wachino 2010]
- S-adenosyl-L-methionine + guanine1405 in 16S rRNA -> S-adenosyl-L-homocysteine + 7-methylguanine1405 in 16S rRNA (methylation site is experimentally determined as G1405 by MALDI-ToF mass spectrometry); Micromonospora echinospora, Frankia sp., Frankia sp. CcI3 [Savic 2009]
- S-adenosyl-L-methionine + guanine1405 in 16S rRNA -> S-adenosyl-L-homocysteine + 7-methylguanine1405 in 16S rRNA (methylation site is experimentally determined as guanine1405 by MALDI-ToF mass spectrometry); Micromonospora zionensis [Savic 2009]
- S-adenosyl-L-methionine + guanine1405 in 16S rRNA -> S-adenosyl-L-homocysteine + 7-methylguanine1405 in 16S rRNA (the ArmA methylation reaction is specific for the 30S ribosomal subunit. Neither 16S rRNA alone nor the 70S ribosome is a substrate for this reaction under experimental conditions, implicating ribosomal proteins in substrate recognition); plasmid pAT780 [Liou 2006]

Cofactors:
- S-adenosyl-L-methionine; Escherichia coli, Klebsiella pneumoniae, Micromonospora zionensis, Micromonospora echinospora, Proteus mirabilis, Micromonospora inyonensis, Streptoalloteichus hindustanus, Streptomyces kanamyceticus, Serratia marcescens, Pseudomonas aeruginosa, Citrobacter freundii, Micromonospora olivasterospora, Micromonospora rosea [Gutierrez 2012, Galimand 2012, Wachino 2012, Obranic 2024]

Inhibitors (-):
- 16S rRNA methyltransferase ArmA; Escherichia coli [Lioy 2014]

Function:
- GrmA shows intrinsic N7-G1405 16S-RMTase activity; Micromonospora echinospora [Wachino 2012]
- GrmB shows intrinsic N7-G1405 16S-RMTase activity; Micromonospora rosea [Wachino 2012]
- Kmr shows intrinsic N7-G1405 16S-RMTase activity; Streptomyces kanamyceticus [Wachino 2012]
- NbrB shows intrinsic N7-G1405 16S-RMTase activity; Streptoalloteichus hindustanus [Wachino 2012]
- Sgm shows intrinsic N7-G1405 16S-RMTase activity; Micromonospora zionensis [Wachino 2012]
- Smr1 shows intrinsic N7-G1405 16S-RMTase activity; Micromonospora inyonensis [Wachino 2012]
- acquisition of rmtC does not entail a fitness cost for the bacterium; Escherichia coli [Gutierrez 2012]
- comparison of the 3D structures of Escherichia coli and a member of the aminoglycoside-producing genera Micromonospora sp. 16S rRNA by aligning the 16S rRNA from the known crystal structure of the small ribosomal subunit of Escherichia coli with a model of Micromonospora sp. 16S rRNA; Micromonospora zionensis [Obranic 2024]
- evolution (FmrO shows intrinsic N7-G1405 16S-RMTase activity); Micromonospora olivasterospora [Wachino 2012]
- evolution (RmtA shows aquired N7-G1405 16S-RMTase activity); Pseudomonas aeruginosa [Wachino 2012]
- evolution (RmtB shows aquired N7-G1405 16S-RMTase activity); Serratia marcescens [Wachino 2012]
- evolution (RmtC shows aquired N7-G1405 16S-RMTase activity); Proteus mirabilis [Wachino 2012]
- evolution (RmtD shows aquired N7-G1405 16S-RMTase activity); Pseudomonas aeruginosa [Wachino 2012]
- evolution (RmtD2 shows aquired N7-G1405 16S-RMTase activity); Citrobacter freundii [Wachino 2012]
- evolution (RmtF is a member of the aminoglycoside resistance 16S rRNA N7 G1405 methyltransferase family); Klebsiella pneumoniae [Galimand 2012]
- metabolism (the ribosomal A site binding patterns of Arm methyltransferases from clinical pathogens (ArmA, RmtB, RmtC, and RmtD) with those of the Sgm methyltransferase from a natural aminoglycoside producer. Sgm methyltransferase exhibited a distinct methylation pattern compared to Arm methyltransferases from clinical strains. Structural comparisons of Sgm, RmtB, and RmtC reveal different spatial orientations of key amino acids involved in ribosomal binding, highlighting evolutionary differences); Escherichia coli, Proteus mirabilis, Micromonospora zionensis [Obranic 2024]
- physiological function (G1405 methylation produces aminoglycoside resistance by diminishing the affinity of the ribosome for gentamicin); plasmid pAT780 [Liou 2006]
- physiological function (encodes an enzyme that modifies 16S rRNA and thereby confers resistance to 4,6-disubstituted deoxystreptamine aminoglycosides. The expression of the sgm gene is regulated by the translational autorepression); Micromonospora zionensis [Kojic 1996]
- physiological function (methylation of C1405, involved in the binding of aminoglycosides to 16S rRNA, can lead to loss of affinity and to resistance of the host. Resistance conferred by RmtF cannot be transferred to Escherichia coli via transfer of plasmid pIP849); Klebsiella pneumoniae [Galimand 2012]
- physiological function (most aminoglycosides bind to the decoding aminoacyl-tRNA recognition site (A-site) of the 16S rRNA that composes bacterial 30S ribosome, and subsequently interfere with bacterial growth through blocking of protein synthesis, These aminoglycoside-producing actinomycetes are inherently resistant to aminoglycosides, because they harbor intrinsic 16S rRNA methyltransferase genes, that can confer aminoglycoside resistance to bacteria by modifying specific nucleotide residues in the aminoglycoside binding site of 16S rRNA. Aminoglycoside resistance profile provided by N7-G1405 16S-RMTases, overview); Micromonospora olivasterospora [Wachino 2012]
- physiological function (most aminoglycosides bind to the decoding aminoacyl-tRNA recognition site (A-site) of the 16S rRNA that composes bacterial 30S ribosome, and subsequently interfere with bacterial growth through blocking of protein synthesis. These aminoglycoside-producing actinomycetes are inherently resistant to aminoglycosides, because they harbor intrinsic 16S rRNA methyltransferase genes, that can confer aminoglycoside resistance to bacteria by modifying specific nucleotide residues in the aminoglycoside binding site of 16S rRNA. Aminoglycoside resistance profile provided by N7-G1405 16S-RMTases, overview); Micromonospora zionensis, Micromonospora echinospora, Micromonospora inyonensis, Streptoalloteichus hindustanus, Streptomyces kanamyceticus, Micromonospora rosea [Wachino 2012]
- physiological function (rmtC is responsible for resistance of strain ARS68 and its transformant to various aminoglycoside antibiotics); Proteus mirabilis [Wachino 2006]
- physiological function (the enzyme adds the methyl group of S-adenosyl-L-methionine to the specific nucleotides at the A-site of 16S rRNA, which interferes with aminoglycoside binding to the target. Aminoglycoside resistance profile provided by N7-G1405 16S-RMTases, overview); Proteus mirabilis, Serratia marcescens, Citrobacter freundii [Wachino 2012]
- physiological function (the enzyme adds the methyl group of S-adenosyl-L-methionine to the specific nucleotides at the A-site of 16S rRNA, which interferes with aminoglycoside binding to the target. Pseudomonas aeruginosa clinical isolates show high-level resistance to clinically useful aminoglycosides through the production of acquired 16S-RMTase. Aminoglycoside resistance profile provided by N7-G1405 16S-RMTases, overview); Pseudomonas aeruginosa [Wachino 2012]
- physiological function (the enzyme confers high-level resistance to 4,6-disubstituted aminoglycosides through methylation of the G1405 residue in the 16S rRNA. RmtC impedes methylation by the housekeeping methyltransferase RsmF, EC 2.1.1.178, at position C1407); Escherichia coli [Gutierrez 2012]
- physiological function (the enzyme confers high-level resistance to aminoglycosides); Pseudomonas aeruginosa [Gutierrez 2013]
- physiological function (the enzyme gives resistance to kanamycin plus gentamicin by converting guanine1405 to 7-methylguanine); Micromonospora echinospora [Beauclerk 1987]
- physiological function (the enzyme produced by the antibiotic-producing bacterium Micromonospora zionensis methylates guanine1405 in 16S rRNA to 7-methylguanine, thereby rendering the ribosome resistant to 4,6-disubstituted deoxystreptamine aminoglycosides, which include gentamicins and kanamycins); Micromonospora zionensis [Savic 2009]

Variants:
- analysis of sequencefunction relationships of Sgm MTase by limited proteolysis and site-directed and random mutagenesis; Micromonospora zionensis [Maravic Vlahovicek 2008]
- construction of a series of in-frame knockout and knock-in mutants of Escherichia coli, corresponding to the genotypes rsmF+, DELTArsmF, rsmF+ rmtC+, and DELTArsmF rmtC+, mutant strain growth kinetics, overview; Escherichia coli [Gutierrez 2012]
- introduction of single mutations at the ribosomal A site near the G1405 nucleotide in helix 44 of 16S rRNA to assess their impact on the methylation ability of the Arm methyltransferase in Escherichia coli cells with homogeneous mutant ribosomes; Escherichia coli, Proteus mirabilis, Micromonospora zionensis [Obranic 2024]
- replacement of the RmtC loop with four Ala residues (Loop237-246 ->A4) ablates the enzyme's ability to confer resistance to kanamycin and gentamicin. Conserved C-terminal domain residues surrounding the SAM-binding pocket are functionally critical but do not contribute to 30S binding affinity; Proteus mirabilis [Nosrati 2019]
- D156A (mutant with drastically increased sensitivity to kanamycin); Micromonospora zionensis [Maravic Vlahovicek 2008]
- D156A (no binding of S-adenosyl-L-methionine); Micromonospora zionensis [Savic 2008]
- D158A (mutant with drastically increased sensitivity to kanamycin); Micromonospora zionensis [Maravic Vlahovicek 2008]
- D182A (mutant with drastically increased sensitivity to kanamycin); Micromonospora zionensis [Maravic Vlahovicek 2008]
- D182A (no binding of S-adenosyl-L-methionine); Micromonospora zionensis [Savic 2008]
- E182A (tobramycin MIC is identical with that of wild-type RmtB); Escherichia coli [Schmitt 2009]
- E205A (mutant retains S-adenosyl-L-methionine binding); Micromonospora zionensis [Savic 2008]
- E205A (mutant with drastically increased sensitivity to kanamycin); Micromonospora zionensis [Maravic Vlahovicek 2008]
- E267A (mutant retains S-adenosyl-L-methionine binding); Micromonospora zionensis [Savic 2008]
- E267A (mutant with drastically increased sensitivity to kanamycin); Micromonospora zionensis [Maravic Vlahovicek 2008]
- G135A (mutant with drastically increased sensitivity to kanamycin); Micromonospora zionensis [Maravic Vlahovicek 2008]
- G135A (no binding of S-adenosyl-L-methionine); Micromonospora zionensis [Savic 2008]
- H50A (tobramycin MIC is drastically reduced compared to wild-type enzyme); Escherichia coli [Schmitt 2009]
- H54A (inactive. Mutation dos not impact 30S binding affinity. Mutant strain is sensitive to kanamycin and gentamicin); Proteus mirabilis [Nosrati 2019]
- H54E (inactive. Mutation dos not impact 30S binding affinity. Mutant strain is sensitive to kanamycin and gentamicin); Proteus mirabilis [Nosrati 2019]
- H81A (tobramycin MIC is identical with that of wild-type RmtB. No change in methylation activity compared to wild-type enzyme); Escherichia coli [Schmitt 2009]
- K14A (tobramycin MIC is identical with that of wild-type RmtB. 36% of the methylation activity compared to wild-type enzyme); Escherichia coli [Schmitt 2009]
- K174A (tobramycin MIC is drastically reduced compared to wild-type enzyme. 0.7% of the methylation activity compared to wild-type enzyme); Escherichia coli [Schmitt 2009]
- K199A (mutant retains S-adenosyl-L-methionine binding); Micromonospora zionensis [Savic 2008]
- K199A (mutant with drastically increased sensitivity to kanamycin); Micromonospora zionensis [Maravic Vlahovicek 2008]
- K20E (mutation eliminates 30S binding affinity, mutant strain is sensitive to kanamycin and gentamicin); Proteus mirabilis [Nosrati 2019]
- K54A (mutant with drastically increased sensitivity to kanamycin); Micromonospora zionensis [Maravic Vlahovicek 2008]
- K72E (mutation reduces 30S binding affinity about 5fold, resistance to kanamycin and gentamcin is reduced); Proteus mirabilis [Nosrati 2019]
- R108A (mutant with drastically increased sensitivity to kanamycin); Micromonospora zionensis [Maravic Vlahovicek 2008]
- R17A (tobramycin MIC is identical with that of wild-type RmtB); Escherichia coli [Schmitt 2009]
- R181A (tobramycin MIC is drastically reduced compared to wild-type enzyme); Escherichia coli [Schmitt 2009]
- R187S (mutant with drastically increased sensitivity to kanamycin); Micromonospora zionensis [Maravic Vlahovicek 2008]
- R187S/G212S (mutant with strongly reduced activity); Micromonospora zionensis [Maravic Vlahovicek 2008]
- R236A (mutant retains S-adenosyl-L-methionine binding); Micromonospora zionensis [Savic 2008]
- R236A (mutant with drastically increased sensitivity to kanamycin); Micromonospora zionensis [Maravic Vlahovicek 2008]
- R433A (mutant with drastically increased sensitivity to kanamycin); Micromonospora zionensis [Maravic Vlahovicek 2008]
- R48A (tobramycin MIC is identical with that of wild-type RmtB); Escherichia coli [Schmitt 2009]
- R50E (mutation reduces 30S binding affinity about 11-13fold. Mutant strain is sensitive to kanamycin and gentamicin); Proteus mirabilis [Nosrati 2019]
- R68E (mutation reduces 30S binding affinity about 11-13fold, resistance to kanamycin and gentamcin is reduced); Proteus mirabilis [Nosrati 2019]
- S83A (tobramycin MIC is identical with that of wild-type RmtB. 18% of the methylation activity compared to wild-type enzyme); Escherichia coli [Schmitt 2009]
- Y56F (tobramycin MIC is identical with that of wild-type RmtB); Escherichia coli [Schmitt 2009]

Subunits:
- x * 29500, RmtD, SDS-PAGE; Escherichia coli [Correa 2015]
- x * 29500, RmtD2, SDS-PAGE; Escherichia coli [Correa 2015]
- x * 30669, calculated from sequence; Micromonospora zionensis [Kojic 1992]
- x * 31500, RmtG, SDS-PAGE; Escherichia coli [Correa 2015]
- x * 32400, SDS-PAGE; Micromonospora zionensis [Correa 2015]

Molecular weight:
- 29500 Da (x * 29500, RmtD, SDS-PAGE); Escherichia coli [Correa 2015]
- 29500 Da (x * 29500, RmtD2, SDS-PAGE); Escherichia coli [Correa 2015]
- 30669 Da (x * 30669, calculated from sequence); Micromonospora zionensis [Kojic 1992]
- 31500 Da (x * 31500, RmtG, SDS-PAGE); Escherichia coli [Correa 2015]
- 32400 Da (x * 32400, SDS-PAGE); Micromonospora zionensis [Correa 2015]

pH optimum:
- 7.5 (assay at); Micromonospora zionensis, plasmid pAT780, Escherichia coli [Savic 2008, Liou 2006, Schmitt 2009]

Temperature optimum:
- 30 °C (assay at); plasmid pAT780, Escherichia coli [Liou 2006, Schmitt 2009]
- 35 °C (assay at); Micromonospora zionensis [Savic 2008]

Thermal stability:
- 45-50 °C (Sgm is fully stable up to 45 to 50°C, after which point the spectra become progressively more like those of an unstructured random coil. No further change is observed beyond 65°C, where all secondary structure appears to be lost); Micromonospora zionensis [Savic 2008]

References:
[Maravic Vlahovicek 2008] Maravic Vlahovicek, G.; Cubrilo, S.; Tkaczuk, K.L.; Bujnicki, J.M. Modeling and experimental analyses reveal a two-domain structure and amino acids important for the activity of aminoglycoside resistance methyltransferase Sgm (2008), Biochim. Biophys. Acta, 1784, 582-590.
[Kojic 1992] Kojic, M.; Topisirovic, L.; Vasiljevic, B. Cloning and characterization of an aminoglycoside resistance determinant from Micromonospora zionensis (1992), J. Bacteriol., 174, 7868-7872.
[Kojic 1996] Kojic, M.; Topisirovic, L.; Vasiljevic, B. Translational autoregulation of the sgm gene from Micromonospora zionensis (1996), J. Bacteriol., 178, 5493-5498.
[Savic 2008] Savic, M.; Ilic-Tomic, T.; Macmaster, R.; Vasiljevic, B.; Conn, G.L. Critical residues for cofactor binding and catalytic activity in the aminoglycoside resistance methyltransferase Sgm (2008), J. Bacteriol., 190, 5855-5861.
[Beauclerk 1987] Beauclerk, A.A.; Cundliffe, E. Sites of action of two ribosomal RNA methylases responsible for resistance to aminoglycosides (1987), J. Mol. Biol., 193, 661-671.
[Savic 2009] Savic, M.; Lovric, J.; Tomic, T.I.; Vasiljevic, B.; Conn, G.L. Determination of the target nucleosides for members of two families of 16S rRNA methyltransferases that confer resistance to partially overlapping groups of aminoglycoside antibiotics (2009), Nucleic Acids Res., 37, 5420-5431.
[Husain 2010] Husain, N.; Tkaczuk, K.L.; Tulsidas, S.R.; Kaminska, K.H.; Cubrilo, S.; Maravic-Vlahovicek, G.; Bujnicki, J.M.; Sivaraman, J. Structural basis for the methylation of G1405 in 16S rRNA by aminoglycoside resistance methyltransferase Sgm from an antibiotic producer: a diversity of active sites in m7G methyltransferases (2010), Nucleic Acids Res., 38, 4120-4132.
[Tomic 2008] Tomic, T.I.; Moric, I.; Conn, G.L.; Vasiljevic, B. Aminoglycoside resistance genes sgm and kgmB protect bacterial but not yeast small ribosomal subunits in vitro despite high conservation of the rRNA A-site (2008), Res. Microbiol., 159, 658-662.
[Cubrilo 2009] Cubrilo, S.; Babic, F.; Douthwaite, S.; Maravic Vlahovicek, G. The aminoglycoside resistance methyltransferase Sgm impedes RsmF methylation at an adjacent rRNA nucleotide in the ribosomal A site (2009), RNA, 15, 1492-1497.
[Wachino 2006] Wachino, J.; Yamane, K.; Shibayama, K.; Kurokawa, H.; Shibata, N.; Suzuki, S.; Doi, Y.; Kimura, K.; Ike, Y.; Arakawa, Y. Novel plasmid-mediated 16S rRNA methylase, RmtC, found in a proteus mirabilis isolate demonstrating extraordinary high-level resistance against various aminoglycosides (2006), Antimicrob. Agents Chemother., 50, 178-184.
[Périchon 2007] Périchon, B.; Courvalin, P.; Galimand, M. Transferable resistance to aminoglycosides by methylation of G1405 in 16S rRNA and to hydrophilic fluoroquinolones by QepA-mediated efflux in Escherichia coli (2007), Antimicrob. Agents Chemother., 51, 2464-2469.
[Wachino 2010] Wachino, J.; Shibayama, K.; Kimura, K.; Yamane, K.; Suzuki, S.; Arakawa, Y. RmtC introduces G1405 methylation in 16S rRNA and confers high-level aminoglycoside resistance on Gram-positive microorganisms (2010), FEMS Microbiol. Lett., 311, 56-60.
[Liou 2006] Liou, G.F.; Yoshizawa, S.; Courvalin, P.; Galimand, M. Aminoglycoside resistance by ArmA-mediated ribosomal 16S methylation in human bacterial pathogens (2006), J. Mol. Biol., 359, 358-364.
[Schmitt 2009] Schmitt, E.; Galimand, M.; Panvert, M.; Courvalin, P.; Mechulam, Y. Structural bases for 16 S rRNA methylation catalyzed by ArmA and RmtB methyltransferases (2009), J. Mol. Biol., 388, 570-582.
[Gutierrez 2012] Gutierrez, B.; Escudero, J.A.; San Millan, A.; Hidalgo, L.; Carrilero, L.; Ovejero, C.M.; Santos-Lopez, A.; Thomas-Lopez, D.; Gonzalez-Zorn, B. Fitness cost and interference of Arm/Rmt aminoglycoside resistance with the RsmF housekeeping methyltransferases (2012), Antimicrob. Agents Chemother., 56, 2335-2341.
[Galimand 2012] Galimand, M.; Courvalin, P.; Lambert, T. RmtF, a new member of the aminoglycoside resistance 16S rRNA N7 G1405 methyltransferase family (2012), Antimicrob. Agents Chemother., 56, 3960-3962.
[Wachino 2012] Wachino, J.; Arakawa, Y. Exogenously acquired 16S rRNA methyltransferases found in aminoglycoside-resistant pathogenic Gram-negative bacteria: an update (2012), Drug Resist. Updat., 15, 133-148.
[Correa 2015] Correa, L.L.; Witek, M.A.; Zelinskaya, N.; Picao, R.C.; Conn, G.L. Heterologous expression and functional characterization of the exogenously acquired aminoglycoside resistance methyltransferases RmtD, RmtD2, and RmtG (2015), Antimicrob. Agents Chemother., 60, 699-702.
[Gutierrez 2013] Gutierrez, B.; Douthwaite, S.; Gonzalez-Zorn, B. Indigenous and acquired modifications in the aminoglycoside binding sites of Pseudomonas aeruginosa rRNAs (2013), RNA Biol., 10, 1324-1332.
[Lioy 2014] Lioy, V.S.; Goussard, S.; Guerineau, V.; Yoon, E.J.; Courvalin, P.; Galimand, M.; Grillot-Courvalin, C. Aminoglycoside resistance 16S rRNA methyltransferases block endogenous methylation, affect translation efficiency and fitness of the host (2014), RNA, 20, 382-391.
[Nosrati 2019] Nosrati, M.; Dey, D.; Mehrani, A.; Strassler, S.E.; Zelinskaya, N.; Hoffer, E.D.; Stagg, S.M.; Dunham, C.M.; Conn, G.L. Functionally critical residues in the aminoglycoside resistance-associated methyltransferase RmtC play distinct roles in 30S substrate recognition (2019), J. Biol. Chem., 294, 17642-17653 .
[Obranic 2024] Obranic, S.; Babic, F.; Mocibob, M.; Maravic-Vlahovicek, G. Ribosomal A site binding pattern differs between Arm methyltransferases from clinical pathogens and a natural producer of aminoglycosides (2024), Int. J. Biol. Macromol., 282, 137015.